Automatic matches of the figure's words to Homo sapiens gene names (unchecked): FAS, PC, LPA, LPP
Automatic matches of the figure's words to Mus musculus gene names (unchecked): Fas, pc, Tag, Lpp

Caption: The current understanding for the general biosynthetic pathway of cottonseed oil.
Paper: Genetics, Breeding and Genetic Engineering to Improve Cottonseed Oil and Protein: A Review. Man Wu, et al. Front Plant Sci. 2022;13:864850. PMC8961181, F1
Pathway figure: Genetics, Breeding and Genetic Engineering to Improve Cottonseed Oil and Protein: A Review
